FMS1 (SGD:S000004622)
Organism: Saccharomyces cerevisiae S288C
Type: Gene Ontology causal activity model

Annotated activities:
- FMS1 acts in spermine catabolic process [mutant phenotype: PMID 12586697]
- FMS1 acts in pantothenate biosynthetic process [mutant phenotype: PMID 11154694]
- FMS1 has polyamine oxidase activity [direct assay: PMID 21067138]
Other statements:
- FMS1 (located in cytoplasm) [high throughput direct assay: PMID 11914276]